Text mining of the figure suggests these Homo sapiens genes: SMC2, PDGFA, PDGFB, PDGFC, PDGFD, JAK1, JAK2, JAK3, TYK2, SOAT1, STAT1, STAT2, STAT3, STAT4, STAT6, STAT5A, STAT5B, EGF, IFNA1, CSF2, PTS, CISH

Caption: Activation and negative regulation of the JAK-STAT signaling pathway. I, Inhibit activation and phosphorylation of JAK. II, Inhibit the activation, phosphorylation and formation of dimers of STAT. III, Interfere with the transfer of STAT to the nucleus. IV, Interfere with the binding of STAT and DNA and regulate the expression of STAT target genes. V, Up-regulate the secretion and expression of negative feedback signal SOCS. VI, Inhibit the secretion of interleukin, interferon, tumor necrosis factor and binding to receptors. Abbreviations: GH, growth hormone; PDGF, platelet-derived growth factor; EGF, epidermal growth factor; IFNs, interferons; IL, interleukins; GM-CSF, granulocyte-macrophage colony-stimulating factor; JAK, janus kinase; STAT, signal transducer and activator of transcription; SOCS, suppressor of cytokine signaling; PTPs, protein tyrosine phosphatases; PIAS, protein inhibitors of activated STATs.
Paper: Pharmacological Effects of Polyphenol Phytochemicals on the JAK-STAT Signaling Pathway. Qianqian Yin, et al. Front Pharmacol. 2021;12:716672. PMC8447487, F1
Pathway figure: Pharmacological Effects of Polyphenol Phytochemicals on the JAK-STAT Signaling Pathway
